Polyethylene Glycols
Rattus norvegicus, Comparative Toxicogenomics Database, MeSH D011092

Polyethylene Glycols results in increased secretion of protein:
- Alb (PMID 22558349)

Polyethylene Glycols results in increased activity of protein:
- Cyp1a2 (PMID 22558349)
